Pathway: L-lysine biosynthesis via DAP pathway
Organism: Prochlorococcus marinus subsp. pastoris (strain CCMP1986 / NIES-2087 / MED4)

Class: Amino-acid biosynthesis

Sub-pathway: (S)-tetrahydrodipicolinate from L-aspartate
Step 3 of 4: 4-hydroxy-tetrahydrodipicolinate synthase, gene dapA (PMM1653), UniProt Q7UZK9, EC 4.3.3.7
  L-aspartate 4-semialdehyde + pyruvate = (2S,4S)-4-hydroxy-2,3,4,5-tetrahydrodipicolinate + H2O + H(+) [RHEA:34171]
  Location: Cytoplasm
  Function: Catalyzes the condensation of (S)-aspartate-beta-semialdehyde [(S)-ASA] and pyruvate to 4-hydroxy-tetrahydrodipicolinate (HTPA).
  Evidence for the pathway: by sequence model
Step 4 of 4: 4-hydroxy-tetrahydrodipicolinate reductase, gene dapB (PMM0832), UniProt Q7V1N1, EC 1.17.1.8
  (S)-2,3,4,5-tetrahydrodipicolinate + NAD(+) + H2O = (2S,4S)-4-hydroxy-2,3,4,5-tetrahydrodipicolinate + NADH + H(+) [RHEA:35323]
  (S)-2,3,4,5-tetrahydrodipicolinate + NADP(+) + H2O = (2S,4S)-4-hydroxy-2,3,4,5-tetrahydrodipicolinate + NADPH + H(+) [RHEA:35331]
  Location: Cytoplasm
  Function: Catalyzes the conversion of 4-hydroxy-tetrahydrodipicolinate (HTPA) to tetrahydrodipicolinate.
  Evidence for the pathway: by sequence model

Sub-pathway: LL-2,6-diaminopimelate from (S)-tetrahydrodipicolinate (aminotransferase route)
Step 1 of 1: LL-diaminopimelate aminotransferase, gene dapL (PMM1500), UniProt Q7UZZ3, EC 2.6.1.83
  (2S,6S)-2,6-diaminopimelate + 2-oxoglutarate = (S)-2,3,4,5-tetrahydrodipicolinate + L-glutamate + H2O + H(+) [RHEA:23988]
  Cofactors: pyridoxal 5'-phosphate
  Evidence for the pathway: by sequence model
